Curated chemical-gene interactions, Comparative Toxicogenomics Database
Organism: Homo sapiens

The compound results in decreased expression of protein:
- ATG5, BCL2L1, BECN1, CCNA2, CCND2, CCNE1, CDK2, CDK4 (PMID 32562082)
- BCL2, CASP3 (PMID 20692244)

The compound affects the expression of protein:
- CDKN1A, CDKN1B (PMID 32562082)

The compound results in increased expression of mRNA:
- CDKN1A, CDKN1B (PMID 32562082)

The compound results in decreased activity of protein:
- TOP1, TOP2A (PMID 10860928)

The compound results in increased expression of protein:
- BAX (PMID 20692244)

The compound affects the phosphorylation of protein:
- CDK1 (PMID 32562082)

The compound results in increased cleavage of protein:
- PARP1 (PMID 20692244)

Interactions in context:
- [Cisplatin co-treated with the compound] results in decreased expression of ATG5 protein (PMID 32562082)
- [the compound co-treated with Cisplatin] results in increased expression of BAX protein (PMID 32562082)
- CDKN1A protein affects the reaction [[the compound co-treated with Cisplatin] results in increased expression of BAX protein] (PMID 32562082)
- [Cisplatin co-treated with the compound] results in decreased expression of BCL2L1 protein (PMID 32562082)
- [the compound co-treated with Cisplatin] results in decreased expression of BECN1 protein (PMID 32562082)
- the compound affects the reaction [Cisplatin results in decreased expression of CCNA2 protein] (PMID 32562082)
- CDKN1A protein affects the reaction [the compound affects the reaction [Cisplatin results in decreased expression of CCNA2 protein]] (PMID 32562082)
- the compound promotes the reaction [Cisplatin results in decreased expression of CCNE1 protein] (PMID 32562082)
- the compound affects the reaction [Cisplatin affects the phosphorylation of CDK1 protein] (PMID 32562082)
- the compound inhibits the reaction [Cisplatin results in increased expression of CDK2 protein] (PMID 32562082)
- CDKN1A protein affects the reaction [the compound inhibits the reaction [Cisplatin results in increased expression of CDK2 protein]] (PMID 32562082)
- the compound inhibits the reaction [Cisplatin results in increased expression of CDK4 protein] (PMID 32562082)
- CDKN1A protein affects the reaction [the compound inhibits the reaction [Cisplatin results in increased expression of CDK4 protein]] (PMID 32562082)
- the compound affects the reaction [Cisplatin affects the expression of CDKN1A protein] (PMID 32562082)
- the compound promotes the reaction [Cisplatin results in increased expression of CDKN1A mRNA] (PMID 32562082)
- CDKN1A protein affects the reaction [[the compound co-treated with Cisplatin] results in increased expression of SQSTM1 protein] (PMID 32562082)
- the compound affects the reaction [Cisplatin affects the expression of CDKN1B protein] (PMID 32562082)
- the compound promotes the reaction [Cisplatin results in increased expression of CDKN1B mRNA] (PMID 32562082)
- [the compound co-treated with Arsenic Trioxide] results in decreased secretion of IL1B protein (PMID 21078271)
- [the compound co-treated with Arsenic Trioxide] results in decreased phosphorylation of MAPK1 protein (PMID 21078271)
- [the compound co-treated with Arsenic Trioxide] results in decreased phosphorylation of MAPK3 protein (PMID 21078271)
- [the compound co-treated with Arsenic Trioxide] results in decreased activity of MMP1 protein (PMID 21078271)
- [the compound co-treated with Arsenic Trioxide] results in decreased expression of MMP1 mRNA (PMID 21078271)
- [the compound co-treated with Arsenic Trioxide] results in decreased secretion of MMP1 protein (PMID 21078271)
- [the compound co-treated with Arsenic Trioxide] results in decreased activity of MMP2 protein (PMID 21078271)
- [the compound co-treated with Arsenic Trioxide] results in decreased expression of MMP2 mRNA (PMID 21078271)
- [the compound co-treated with Arsenic Trioxide] results in decreased secretion of MMP2 protein (PMID 21078271)
- [the compound co-treated with Arsenic Trioxide] results in decreased activity of MMP9 protein (PMID 21078271)
- [the compound co-treated with Arsenic Trioxide] results in decreased expression of MMP9 mRNA (PMID 21078271)
- [the compound co-treated with Arsenic Trioxide] results in decreased secretion of MMP9 protein (PMID 21078271)
- [the compound co-treated with Cisplatin] results in increased expression of SQSTM1 protein (PMID 32562082)
- [the compound co-treated with Arsenic Trioxide] results in decreased secretion of TNF protein (PMID 21078271)

Effects on cell and tissue processes:
- the compound promotes the reaction [Cisplatin results in increased apoptotic process], in A549 Cells (PMID 32562082)
- the compound results in increased apoptotic process, in A549 Cells (PMID 32562082)
- CDKN1A protein affects the reaction [the compound promotes the reaction [Cisplatin results in increased apoptotic process]], in A549 Cells (PMID 32562082)
- CDKN1A protein affects the reaction [the compound results in increased apoptotic process], in A549 Cells (PMID 32562082)
- [the compound affects autophagosome assembly] which results in decreased autolysosome, in A549 Cells (PMID 32562082)
- [the compound affects autophagy] which results in decreased autolysosome, in A549 Cells (PMID 32562082)
- the compound inhibits the reaction [[Cisplatin affects autophagosome assembly] which results in increased autolysosome], in A549 Cells (PMID 32562082)
- the compound inhibits the reaction [[Cisplatin affects autophagy] which results in increased autolysosome], in A549 Cells (PMID 32562082)
- CDKN1A protein affects the reaction [the compound inhibits the reaction [[Cisplatin affects autophagosome assembly] which results in increased autolysosome]], in A549 Cells (PMID 32562082)
- the compound affects autophagosome assembly, in A549 Cells (PMID 32562082)
- the compound affects autophagy, in A549 Cells (PMID 32562082)
- the compound promotes the reaction [Cisplatin results in decreased cell-cell adhesion], in A549 Cells, Spheroids, Cellular (PMID 32562082)
- the compound results in decreased cell-cell adhesion, in A549 Cells, Spheroids, Cellular (PMID 32562082)
- the compound promotes the reaction [Cisplatin results in decreased cell population proliferation], in A549 Cells (PMID 32562082)
- the compound promotes the reaction [Cisplatin results in decreased cell population proliferation], in Lung, Cell Line, Tumor (PMID 32562082)
- the compound results in decreased cell population proliferation, in A549 Cells (PMID 32562082)
- the compound results in decreased cell population proliferation, in Lung, Cell Line, Tumor (PMID 32562082)
- the compound inhibits the reaction [Cisplatin results in decreased cellular metabolic process], in Bronchi, Epithelial Cells, Cell Line (PMID 32562082)
- the compound promotes the reaction [Cisplatin results in decreased cellular metabolic process], in A549 Cells (PMID 32562082)
- the compound promotes the reaction [Cisplatin results in decreased cellular metabolic process], in Lung, Cell Line, Tumor (PMID 32562082)
- the compound results in increased cellular metabolic process, in Bronchi, Epithelial Cells, Cell Line (PMID 32562082)
- the compound inhibits the reaction [[Cisplatin results in increased negative regulation of mitotic cell cycle] which results in decreased G0 to G1 transition], in A549 Cells (PMID 32562082)
- [the compound results in increased negative regulation of mitotic cell cycle] which results in increased G0 to G1 transition, in A549 Cells (PMID 32562082)
- CDKN1A protein affects the reaction [[the compound results in increased negative regulation of mitotic cell cycle] which results in increased G0 to G1 transition], in A549 Cells (PMID 32562082)
- the compound inhibits the reaction [[Cisplatin results in increased negative regulation of mitotic cell cycle] which results in increased G2/M transition of mitotic cell cycle], in A549 Cells (PMID 32562082)
- [the compound results in increased negative regulation of mitotic cell cycle] which results in decreased mitotic S phase, in A549 Cells (PMID 32562082)
- CDKN1A protein affects the reaction [[the compound results in increased negative regulation of mitotic cell cycle] which results in decreased mitotic S phase], in A549 Cells (PMID 32562082)
- the compound results in increased negative regulation of mitotic cell cycle, in A549 Cells (PMID 32562082)
- the compound inhibits the reaction [Cisplatin results in increased protein lipidation], in A549 Cells (PMID 32562082)
- CDKN1A protein affects the reaction [the compound inhibits the reaction [Cisplatin results in increased protein lipidation]], in A549 Cells (PMID 32562082)

Compound: acetyl-11-ketoboswellic acid (MeSH C094432)
